DNAJA1 (DnaJ (Hsp40) homolog, subfamily A, member 1)
Signalling relations curated in SPIKE. Organism: Homo sapiens.

Interacts with: FZR1 (IP) [PMID 16169070]; MAP4K4 [PMID 14743216]; ARL4D (IP) [PMID 16169070]; SAP18 (Y2H) [PMID 17145710, 17353931]; EGFR (Y2H) [PMID 17145710]; LSM2 (IP) [PMID 14667819, 16189514]; MAP3K14 (Y2H) [PMID 14743216, 17145710]; TNFRSF14 (Y2H) [PMID 17145710, 17353931]; CFTR (Y2H) [PMID 17145710]; MED29 (Y2H) [PMID 17145710]; HSPA8 (IP) [PMID 16189514]; RELA (Y2H) [PMID 14743216, 17145710]; OSGEP (Y2H) [PMID 17145710, 17353931]; TRADD (Y2H) [PMID 14743216, 17145710]; RIPK1 (Y2H) [PMID 14743216, 17145710]; TM4SF1 (IP) [PMID 16169070]; GSTK1 (Y2H) [PMID 17145710, 17353931]; HLA-B (Y2H) [PMID 17145710, 17353931]; UQCRC1 (Y2H) [PMID 17145710, 17353931]; NELFCD (IP) [PMID 16169070]; CD58 (IP) [PMID 16169070]; RPAIN [PMID 14743216]; RIPK3 (Y2H) [PMID 14743216, 17145710]; TAB1 (Y2H) [PMID 14743216, 17145710]; NFKB1 (IP) [PMID 14743216]
Interacts with: NFKB2 (Y2H) [PMID 14743216, 17145710]; MED19 (Y2H) [PMID 17145710]; MAP3K7 (Y2H) [PMID 14743216, 17145710]; MPRIP [PMID 14743216]; MAP3K1 (Y2H) [PMID 14743216, 17145710]; MAP3K3 (Y2H) [PMID 14743216, 17145710]; PTP4A3 (Y2H) [PMID 17145710, 17353931]; TRAF2 (Y2H) [PMID 14743216, 17145710]; TRAF1 (Y2H) [PMID 14743216, 17145710]; TRAF6 (Y2H) [PMID 14743216, 17145710]; TAB2 (Y2H) [PMID 14743216, 17145710]; TNFRSF1A (Y2H) [PMID 14743216, 17145710]; TNFRSF1B (Y2H) [PMID 14743216, 17145710]